Compound: Xylostasin
KEGG compound C17584

Properties:
  Formula: C17H34N4O10
  Exact mass: 454.2275
  Mol weight: 454.47

Reactions:
  3''-Oxoribostamycin + NADPH + H+ <=> Xylostasin + NADP+ (R11266, EC 1.1.1.-)

Pathways:
  Neomycin, kanamycin and gentamicin biosynthesis (map00524)
  Biosynthesis of secondary metabolites (map01110)

Cross-references:
  CAS: 50474-67-4
  PubChem: 96023929
  ChEBI: 81199
  J-GLOBAL: J10.328D
